A KEGG ortholog group

Functional classification:
KEGG Orthology (KO) > Brite Hierarchies > Protein families: genetic information processing > Membrane trafficking
Membrane trafficking > Exocytosis > Calcium ion-dependent exocytosis > Synaptotagmins

This ortholog is synaptotagmin-8.
KEGG ortholog K19908
Symbol: SYT8

Genes in model organisms:
Homo sapiens (human): SYT8
Mus musculus (house mouse): Syt8
Rattus norvegicus (rat): Syt8
Danio rerio (zebrafish): syt8

Cross-references:
GO: 0005544

References:
Moghadam PK and Jackson MB. The functional significance of synaptotagmin diversity in neuroendocrine secretion. Front Endocrinol (Lausanne) 4:124 (2013) PMID:24065953
